MNXR111321: (6aR,11aR)-3,9-dihydroxypterocarpan:NADP+ 2'-oxidoreductase

Reaction: H(+) + (3R)-2'-hydroxydihydrodaidzein + NADPH = (6aR,11aR)-3,9-dihydroxypterocarpan + NADP(+) + H2O
Mass and charge balanced.
Compounds:
- H(+) (MNXM1; mnx:PROTON), H, charge 1, SMILES [H+]
- (3R)-2'-hydroxydihydrodaidzein (MNXM2770; metacycM:2-HYDROXY-23-DIHYDRODAIDZEIN), C15H12O5, charge 0, SMILES O=C1C2=C(C=C(O)C=C2)OC[C@H]1C1=CC=C(O)C=C1O
- NADPH (MNXM738702; chebi:57783), C21H26N7O17P3, charge -4, SMILES NC(=O)C1=CN([C@@H]2O[C@H](COP(=O)([O-])OP(=O)([O-])OC[C@H]3O[C@@H](N4C=NC5=C4N=CN=C5N)[C@H](OP(=O)([O-])[O-])[C@@H]3O)[C@@H](O)[C@H]2O)C=CC1
- (6aR,11aR)-3,9-dihydroxypterocarpan (MNXM2751; chebi:15648), C15H12O4, charge 0, SMILES OC1=CC=C2C(=C1)O[C@H]1C3=CC=C(O)C=C3OC[C@@H]21
- NADP(+) (MNXM5; chebi:58349), C21H25N7O17P3, charge -3, SMILES NC(=O)C1=CC=C[N+]([C@@H]2O[C@H](COP(=O)([O-])OP(=O)([O-])OC[C@H]3O[C@@H](N4C=NC5=C4N=CN=C5N)[C@H](OP(=O)([O-])[O-])[C@@H]3O)[C@@H](O)[C@H]2O)=C1
- H2O (WATER; mnx:WATER), H2O, charge 0, SMILES [H]O[H]
EC numbers: 1.1.1.246 (Transferred entry: 1.1.1.348 and 4.2.1.139)

The same reaction in each source database:
- KEGG R07728 ((6aR,11aR)-3,9-dihydroxypterocarpan:NADP+ 2'-oxidoreductase): 2'-Hydroxydihydrodaidzein + NADPH + H+ <=> 3,9-Dihydroxypterocarpan + NADP+ + H2O
- ModelSEED rxn07542 ((6aR,11aR)-3,9-dihydroxypterocarpan:NADP+ 2'-oxidoreductase; R07728): NADPH + H+ + 2'-Hydroxydihydrodaidzein = H2O + NADP + (6aR,11aR)-3,9-Dihydroxypterocarpan
- ModelSEED rxn23951 (RXN-4504.v; (6aR,11aR)-3,9-dihydroxypterocarpan:NADP+ 2'-oxidoreductase): NADPH + H+ + 2'-Hydroxydihydrodaidzein = H2O + NADP + (6aR,11aR)-3,9-Dihydroxypterocarpan
